Acquired partial lipodystrophy / Barraquer-Simons syndrome
Homo sapiens pathway, WikiPathways WP5104
Classified as: fat cell; disease pathway; lipodystrophy

Autoimmune diseases have been shown to cause an increased level of C3NeF, which makes the C3bBb complex more stable. Because of this, there will be continuous stimulation of the alternative pathway, leading to excess amounts of membrane attack complex. These MACs will lead to adipocyte lysis, causing Barraquer-Simons syndrome. 
Many patients have shown mutations in the LMNB2 gene, but this is not the case for all patients. Some people with mutations in this gene do not have the disease. More evidence is therefore required to conclude if this gene is linked to the disease.

Patients with this disease have a decrease of fat in the face, neck, upper extremities, trunk and upper abdomen. Some patients also have excess fat over the gluteal region, thighs and calves.

Interactions:
- LMNB2 leads to Barraquer-Simons syndrome (Not enough evidence, but has been shown to be mutated in most patients; PMID 16826530, 21865368)
- LMNB2 -> Prelamin-B2 (LMNB2):CAAX complex (transcription/translation) (PMID 18419792, 19956441, 23475188)
- Prelamin-B2 (LMNB2):CAAX complex is converted to Farnesyl:Prelamin-B2 (LMNB2):CAAX complex (catalysed by FNTA; PMID 18419792, 23475188)
- Farnesyl:Prelamin-B2 (LMNB2):CAAX complex is converted to Prelamin-B2 (LMNB2):Farnesyl-L-cysteine complex (cleaved by RCE1; PMID 18419792, 23475188)
- Prelamin-B2 (LMNB2):Farnesyl-L-cysteine complex is converted to Prelamin-B2 (LMNB2):Farnesyl-L-cysteine complex (catalysed by ICMT; PMID 18419792, 23475188)
- Prelamin-B2 (LMNB2):Farnesyl-L-cysteine complex binds Lamin B2 (LMNB2):Lamin B1 (LMNB1) complex (PMID 18419792, 23475188)
- Lamin B2 (LMNB2):Lamin B1 (LMNB1) complex binds Lamin A (LMNA):Lamin B2 (LMNB2):Lamin B1 (LMNB1) complex (PMID 21639948)
- Lamin A (LMNA):Lamin B2 (LMNB2):Lamin B1 (LMNB1) complex leads to Nuclear lamina (PMID 21639948)
- Nuclear lamina leads to DNA replication RNA transcription Cell cycle regulation Mechanical support etc. (PMID 12921235)
- LMNB1 -> Prelamin-B1 (LMNB1):CAAX complex (transcription/translation) (PMID 18419792, 19956441, 23475188)
- Prelamin-B1 (LMNB1):CAAX complex is converted to Farnesyl:Prelamin-B1 (LMNB1):CAAX complex (catalysed by FNTA; PMID 18419792, 23475188)
- Farnesyl:Prelamin-B1 (LMNB1):CAAX complex is converted to Prelamin-B1 (LMNB1):Farnesyl-L-cysteine complex (cleaved by RCE1; PMID 18419792, 23475188)
- Prelamin-B1 (LMNB1):Farnesyl-L-cysteine complex is converted to Prelamin-B1 (LMNB1):Farnesyl-L-cysteine complex (catalysed by ICMT; PMID 18419792, 23475188)
- Prelamin-B1 (LMNB1):Farnesyl-L-cysteine complex binds Lamin B2 (LMNB2):Lamin B1 (LMNB1) complex (PMID 18419792, 23475188)
- Autoimmune disease leads to Membranoproliferative glomerulonephritis (PMID 14747765)
- Membranoproliferative glomerulonephritis leads to C3NeF (PMID 14747765)
- C3NeF binds C3b:CFBb complex (PMID 14747765, 29279276)
- C3b:CFBb complex is converted to C3b:CFBb:C3NeF complex (PMID 29279276, 14747765)
- C3b:CFBb complex stimulates Hydrolysis (PMID 18419792)
- C3b:CFBb:C3NeF complex is converted to C5 (Continuously produced; PMID 29279276)
- C3b:CFBb:C3NeF complex stimulates Hydrolysis (PMID 14747765, 29279276)
- C5 leads to Excess amount of membrane attack complex (PMID 29279276)
- Excess amount of membrane attack complex leads to Adipocyte lysis (PMID 29279276)
- Adipocyte lysis leads to Barraquer-Simons syndrome (PMID 29279276)
- CFD cleaves CFB (PMID 18419792)
- CFB binds C3b (PMID 18419792)
- C3b is converted to C3b:CFBb complex (PMID 18419792)
- LMNA binds Lamin A (LMNA):Lamin B2 (LMNB2):Lamin B1 (LMNB1) complex
- vesicle is converted to C3 (PMID 18419792)
- C3 is converted to C3b (catalysed by Hydrolysis; PMID 18419792)
- C3 is converted to C3a (PMID 18419792)

Genes and proteins (10): C5, CFD, LMNA, C3, CFB, LMNB2, RCE1, FNTA, ICMT, LMNB1

Metabolites: C3NeF (Wikidata Q106969374), Farnesyl (CHEBI:86019), CAAX (CHEBI:15356), Farnesyl-L-cysteine (CHEBI:86019)

Diagram labels: Not enough evidence; Legend; Mutations; Methylation; Disease; Metabolite; Gene/protein; Continuous stimulation; Adipocyte
References:
- Broekema MF et al. (2019) Gene-gene and gene-environment interactions in lipodystrophy: Lessons learned from natural PPARγ mutants. Biochim Biophys Acta Mol Cell Biol Lipids. PMID 30742913
- Garg A (2011) Clinical review#: Lipodystrophies: genetic and acquired body fat disorders. J Clin Endocrinol Metab. PMID 21865368
- Dittmer TA et al. (2011) The lamin protein family. Genome Biol. PMID 21639948
- Simon DN et al. (2013) Partners and post-translational modifications of nuclear lamins. Chromosoma. PMID 23475188
- Harboe M et al. (2008) The alternative complement pathway revisited. J Cell Mol Med. PMID 18419792
- Corvillo F et al. (2018) Acquired partial lipodystrophy and C3 glomerulopathy: Dysregulation of the complement system as a common pathogenic mechanism. Nefrologia. PMID 29279276
- Hegele RA et al. (2006) Sequencing of the reannotated LMNB2 gene reveals novel mutations in patients with acquired partial lipodystrophy. Am J Hum Genet. PMID 16826530
- Gruenbaum Y et al. (2003) The nuclear lamina and its functions in the nucleus. Int Rev Cytol. PMID 12921235
- Gao J et al. (2009) CAAX-box protein, prenylation process and carcinogenesis. Am J Transl Res. PMID 19956441
- Misra A et al. (2004) Clinical features and metabolic and autoimmune derangements in acquired partial lipodystrophy: report of 35 cases and review of the literature. Medicine (Baltimore). PMID 14747765
- Akinci B et al. (2000) Lipodystrophy Syndromes: Presentation and Treatment . PMID 29989768